Radiation induced activation of canonical and non-canonical hedgehog (Hh) signaling pathway
Hedgehog signaling and radiation induced liver injury: a delicate balance. Rafi Kabarriti, et al. Hepatol Int. ;8(3):316-320. PMC4888770, F1

a Radiation induced activation of canonical and non-canonical hedgehog (Hh) signaling pathway. In non-irradiated tissue, Hh ligands are not present. In this setting, patched (PTCH) receptor inhibits a co-receptor, smoothened (SMO), which in turn fails to inhibit several intracellular kinases that phosphorylate glioblastoma (GLI) family of transcription factors and target it for ubiquitination and proteasome degradation. Radiation induces the secretion of hedgehog ligands which binds to PTCH receptors, thereby activating SMO induced inhibition of intracellular kinases, resulting in stabilization of GLI for its transcription effects, via the canonical pathway. In the non-canonical pathway, radiation induces transforming growth factor-β (TGF-β) and tumor necrosis factor-α (TNF-α), which can independently activate GLI. b Activation of Hh signaling promotes radiation induced liver injury and compensatory regeneration. Healthy livers express low levels of Hh ligands and relatively high levels of Hh interacting protein (Hhip), thereby inactivating Hh signaling. After liver irradiation, Hh ligands are secreted by injured liver cells, while Hhip secretion is repressed, permitting Hh ligand– PTCH receptor interaction and activation of the canonical Hh signaling pathway. This stimulates radiation induced fibrosis by inducing quiescent (Q) hepatic stellate cells’ transition to myofibroblastic (MF) hepatic stellate cells. Further Hh signaling in liver sinusoidal endothelial cells (LSECs) promotes radiation induced liver sinusoidal dysfunction, contributing to RILD. Hh signaling could also promote compensatory regeneration of the non-irradiated liver as well as cancer progression

Candidate Homo sapiens genes, from OCR of the figure and alias matching: SMO, SUFU, HHIP
